2-deoxy-D-ribose 1-phosphate degradation in Streptococcus suis (strain 05ZYH33)

Class: Carbohydrate degradation

Sub-pathway: D-glyceraldehyde 3-phosphate and acetaldehyde from 2-deoxy-alpha-D-ribose 1-phosphate
Step 1 of 2: Phosphopentomutase, gene deoB (SSU05_1448), UniProt A4VWC5, EC 5.4.2.7
  2-deoxy-alpha-D-ribose 1-phosphate = 2-deoxy-D-ribose 5-phosphate [RHEA:27658]
  alpha-D-ribose 1-phosphate = D-ribose 5-phosphate [RHEA:18793]
  Cofactors: Mn(2+)
  Location: Cytoplasm
  Function: Isomerase that catalyzes the conversion of deoxy-ribose 1-phosphate (dRib-1-P) and ribose 1-phosphate (Rib-1-P) to deoxy-ribose 5-phosphate (dRib-5-P) and ribose 5-phosphate (Rib-5-P), respectively.
  Evidence for the pathway: by sequence model
Step 2 of 2: Deoxyribose-phosphate aldolase, gene deoC (SSU05_1085), UniProt A4VVB2, EC 4.1.2.4
  2-deoxy-D-ribose 5-phosphate = D-glyceraldehyde 3-phosphate + acetaldehyde [RHEA:12821]
  Location: Cytoplasm
  Function: Catalyzes a reversible aldol reaction between acetaldehyde and D-glyceraldehyde 3-phosphate to generate 2-deoxy-D-ribose 5-phosphate.
  Evidence for the pathway: by sequence model
